Relations of Homo sapiens CT45A3 in Comparative Toxicogenomics Database, through Pathway Commons
This database curates links between chemicals and genes. Its gene-to-gene pairs are inferred by rule, often only because both genes are linked to the same chemical, so the cited papers may not show a direct effect.

CT45A3 is affected by CGP 52608 [PMID 28238834]; Copper [PMID 24690739]; cadmium atom [PMID 24376830]; disulfiram [PMID 24690739]; sodium arsenite [PMID 25879800]; valproic acid [PMID 29154799].
CT45A3 is in a complex with RORA.